Pathway figure: Non-canonical Hippo signaling in the regulation of leukocyte function
Paper: Non-canonical Hippo signaling in the regulation of leukocyte function. Angela R.M. Kurz, et al. Trends Immunol. 2018 Aug;39(8):656-669. PMC6528674, F1
Automatic matches of the figure's words to Homo sapiens gene names (unchecked): MST1, LATS1, LATS2
Automatic matches of the figure's words to Mus musculus gene names (unchecked): Mst1, Lats1, Lats2, Yaa

Caption: The key steps of the canonical Hippo pathway are displayed which regulate growth and proliferation as well as cell differentiation. Activated MST1/2 stimulate LATS1/2, which phosphorylate and inactivate the transcription factor Yes-associated protein (YAP) and transcriptional co-activator PDZ-binding motif (TAZ), restricting their localization to the cytoplasm. Activated YAP and TAZ move to the nucleus and induce the expression of various genes controlling cell growth and proliferation [, ].
